# Ganglioside GD1c(NeuGc/NeuGc)(d18:1(4E))

SwissLipids class SLM:000758460.
Synonyms: alpha-N-glycoloylneuraminosyl-(2->8)-alpha-N-glycoloylneuraminosyl-(2->3)-beta-D-galactosyl-(1->3)-N-acetyl-beta-D-galactosaminyl-(1->4)-beta-D-galactosyl-(1->4)-beta-D-glucosyl-(1<->1')-ceramide(d18:1(4E))(2-)
Parent class: alpha-N-glycoloylneuraminosyl-(2->8)-alpha-N-glycoloylneuraminosyl-(2->3)-beta-D-galactosyl-(1->3)-N-acetyl-beta-D-galactosaminyl-(1->4)-beta-D-galactosyl-(1->4)-beta-D-glucosyl-(11')-ceramide(2-)
Formula: C67H111N4O41R
SMILES: O[C@H]1[C@H]([C@H](O[C@H]([C@@H]1O)O[C@@H]2[C@H](O[C@@H](OC[C@@H]([C@@H](/C=C/CCCCCCCCCCCCC)O)NC(=O)*)[C@@H]([C@H]2O)O)CO)CO)O[C@H]3[C@@H]([C@H]([C@@H](O)[C@H](O3)CO)O[C@H]4[C@@H]([C@@H](O[C@]5(O[C@]([C@@H]([C@H](C5)O)NC(CO)=O)([C@@H]([C@H](O[C@]6(O[C@]([C@@H]([C@H](C6)O)NC(CO)=O)([C@@H]([C@@H](CO)O)O)[H])C(=O)[O-])CO)O)[H])C([O-])=O)[C@H]([C@H](O4)CO)O)O)NC(C)=O
ChEBI: CHEBI:142086
Lipid structures in the class: 85